MNXR111770: dimethylallyl-diphosphate diphosphate-lyase (isoprene-forming)

Reaction: diphosphate + isoprene = dimethylallyl diphosphate
Mass and charge balanced.
Compounds:
- diphosphate (MNXM11; chebi:33019), HO7P2, charge -3, SMILES [H]OP(=O)([O-])OP(=O)([O-])[O-]
- isoprene (MNXM3288; chebi:35194), C5H8, charge 0, SMILES C=CC(=C)C
- dimethylallyl diphosphate (MNXM132; chebi:57623), C5H9O7P2, charge -3, SMILES CC(C)=CCOP(=O)([O-])OP(=O)([O-])[O-]
EC numbers: 4.2.3.27 (isoprene synthase)

The same reaction in each source database:
- KEGG R08199 (dimethylallyl-diphosphate diphosphate-lyase (isoprene-forming)): Dimethylallyl diphosphate <=> Isoprene + Diphosphate
- MetaCyc 4.2.3.27-RXN: prenyl diphosphate => isoprene + diphosphate
- Rhea 13369: dimethylallyl diphosphate = isoprene + diphosphate
- SABIO-RK 15631: Dimethylallyl diphosphate = Diphosphate + Isoprene
- ModelSEED rxn11733 (dimethylallyl-diphosphate diphosphate-lyase (isoprene-forming); ISPC; ISPS; R08199; isoprene synthase): DMAPP = PPi + H+ + Isoprene
